DAPK1 (death-associated protein kinase 1)
Signalling relations curated in SPIKE. Organism: Homo sapiens.

- Member of: Dapk (family)
- Upstream: ERK activates (+) DAPK1 by phosphorylation [Chen 2005, PMID 15616583]
- Upstream: CALM1 activates (+) DAPK1 by physical interaction [Cohen 2001, PMID 11313698]
- Upstream: TP53 activates (+) DAPK1 by transcription regulation [Martoriati 2005, PMID 15608685]
- Upstream: SMAD2 activates (+) DAPK1 by transcription regulation [Jang 2002, PMID 11740493]
- Upstream: MIB1 inhibits (-) DAPK1 by ubiquitination [Jin 2002, PMID 12351649]
- Upstream: RSK1/2 inhibits (-) DAPK1 by phosphorylation [Anjum 2005, PMID 16213824]
- Upstream: Ca/CaM activates (+) DAPK1 by physical interaction [Cohen 1997, PMID 9118961]
- Upstream: MAPK1 activates (+) DAPK1 by phosphorylation [Chen 2005, PMID 15616583]
- Upstream: SRC inhibits (-) DAPK1 by phosphorylation [Wang 2007, PMID 17803936]
- Upstream: PTPRF activates (+) DAPK1 by dephosphorylation [Wang 2007, PMID 17803936]
- Upstream: PP2A activates (+) DAPK1 by dephosphorylation. Ser308 [Gozuacik 2008, PMID 18806755]
- Upstream: MAPK3 activates (+) DAPK1 by phosphorylation [Chen 2005, PMID 15616583]
- Upstream: HSP90AA1 activates (+) DAPK1 by physical interaction. chaperone [Citri 2006, PMID 16551624]
- Upstream: DAPK1 inhibits (-) DAPK1 by phosphorylation. Ser308 [Shohat 2001, PMID 11579085]
- Upstream: NEO1 activates (+) DAPK1 by physical interaction [Fujita 2008, PMID 18583991]
- Upstream: UNC5B activates (+) DAPK1 by physical interaction. binding to DAPk in absence of ligand leads to dephosphorylation of DAPk on Ser308 and activation [Llambi 2005, PMID 15729359]
- Upstream: RPS6KA1 inhibits (-) DAPK1 by phosphorylation [Anjum 2005, PMID 16213824]
- Upstream: RPS6KA3 inhibits (-) DAPK1 by phosphorylation [Anjum 2005, PMID 16213824]
- Upstream: GAIT complex inhibits (-) DAPK1 by translational regulation [Mukhopadhyay 2008, PMID 18995835]
- Upstream: SMAD4 activates (+) DAPK1 by translational regulation [Jang 2002, PMID 11740493]
- Upstream: SMAD3 activates (+) DAPK1 by transcription regulation [Jang 2002, PMID 11740493]
- Upstream: MAP1B activates (+) DAPK1 by physical interaction [Harrison 2008, PMID 18195017]
- Upstream: GTP inhibits (-) DAPK1 by physical interaction. GTP Binding to the ROC domain of DAPk leads to enhanced phosphorylation of Ser308, which negatively regulates DAPk catalytic activity [Carlessi 2011, PMID 21738225]
- Upstream: CALM1 inhibits (-) DAPK1 by physical interaction [Cohen 2001, PMID 11313698]
- Downstream: DAPK1 inhibits (-) CAMKK2 by phosphorylation [Schumacher 2004, PMID 15209507]
- Downstream: DAPK1 inhibits (-) ERK by physical interaction, acting on MAPK6 [Chen 2005, PMID 15616583]
- Downstream: DAPK1 activates (+) MCM3 by phosphorylation [Bialik 2008, PMID 18283219]
- Downstream: DAPK1 regulates (effect not stated) MCM3 by phosphorylation [Bialik 2008, PMID 18283219]
- Downstream: DAPK1 activates (+) PRKD1 by phosphorylation [Eisenberg-Lerner 2007, PMID 17703233]
- Downstream: DAPK1 inhibits (-) the regulation of BECN1 by BCL2L1 by phosphorylation, acting on BECN1. DAPK1 phosphorylates Beclin-1 on its BH3 domain, and releases the inhibitory Bcl-xl from it. [Zalckvar 2009, PMID 19180116] [Zalckvar 2009, PMID 19395874]
- Downstream: DAPK1 regulates (effect not stated) STX1A by phosphorylation [Tian 2003, PMID 12730201]
- Downstream: DAPK1 inhibits (-) RPS6 by phosphorylation [Schumacher 2006, PMID 17087515]
- Downstream: DAPK1 activates (+) BECN1 by phosphorylation [Zalckvar 2009, PMID 19180116] [Zalckvar 2009, PMID 19395874]
- Downstream: DAPK1 activates (+) DAPK3 by phosphorylation [Shani 2004, PMID 15367680]
- Downstream: DAPK1 inhibits (-) TSC2 by phosphorylation [Stevens 2009, PMID 18974095]
- Downstream: DAPK1 inhibits (-) MAPK3 by phosphorylation [Chen 2005, PMID 15616583]
- Downstream: DAPK1 inhibits (-) DAPK1 by phosphorylation. Ser308 [Shohat 2001, PMID 11579085]
- Downstream: DAPK1 inhibits (-) MAPK1 by phosphorylation [Chen 2005, PMID 15616583]
- Downstream: DAPK1 inhibits (-) the regulation of ITGB1 by TLN1 by indirect, acting on TLN1 [Kuo 2006, PMID 16476779]
- Downstream: DAPK1 inhibits (-) Integrin, alpha/beta1 by indirect, acting on ITGA3 [Wang 2002, PMID 12370243]
- Downstream: DAPK1 activates (+) CDKN2A by indirect [Raveh 2001, PMID 11146619]
- Downstream: DAPK1 activates (+) TPM1 by phosphorylation [Houle 2007, PMID 17895359]
- Downstream: DAPK1 activates (+) RLC (nonmuscle) by phosphorylation, acting on MYL12A [Bialik 2004, PMID 15002035] [Jin 2001, PMID 11485996] [Kuo 2003, PMID 14600263]
- Downstream: DAPK1 inhibits (-) the regulation of BECN1 by BCL2 by phosphorylation, acting on BCL2 [Zalckvar 2009, PMID 19395874]
- Downstream: DAPK1 activates (+) PKM by physical interaction [Mor 2011, PMID 21725354]
- Downstream: DAPK1 activates (+) MARK1 by physical interaction. activation is phosphorylation independent [Wu 2011, PMID 21311567]
- Downstream: DAPK1 activates (+) MARK2 by physical interaction. activation is phosphorylation independent [Wu 2011, PMID 21311567]
- Downstream: DAPK1 inhibits (-) PIN1 by phosphorylation. phosphorylation of Ser71 [Lee 2011, PMID 21497122]
- Interacts with: ALG2 (Y2H) [PMID 16132846]; MPRIP [PMID 14743216]; MAPK3 (Y2H) [PMID 15616583, 17145710]; f-actin [PMID 9118961, 15002035]; DAPK1 (IP) [PMID 19712061, 21738225]; DAPK1 (IP) [PMID 19712061, 21738225]; DAPK3 [PMID 18239682]; BECN1 [PMID 19180116]; RIPK3 (Y2H) [PMID 14743216, 17145710]